Network: Mutation-caused aberrant PSEN to mGluR5-Ca2+ -apoptotic pathway
KEGG network element N01007, Homo sapiens
Type: Variant

[Definition]
(PSEN1*,PSEN2*) -> RYR3 -> Ca2+ -- MCU -> Ca2+(mito) -- MPTP -> CYCS == APAF1 -> CASP9 -> (CASP3,CASP7)

[Steps]
1. (PSEN1*,PSEN2*) activates RYR3.
2. RYR3 leads to Ca2+ (Calcium cation).
3. Ca2+ is converted or moved to Ca2+(mito) (Calcium cation) by MCU.
4. Ca2+(mito) binds MPTP (VDAC1, VDAC2, VDAC3, SLC25A4, SLC25A5, SLC25A6, SLC25A31).
5. MPTP leads to CYCS.
6. CYCS forms a complex with APAF1.
7. APAF1 activates CASP9.
8. CASP9 activates (CASP3,CASP7).

[Variants]
* 5663v1 (PSEN1*)  PSEN1 mutation
* 5664v1 (PSEN2*)  PSEN2 mutation

[Metabolites]
* Calcium cation (C00076)
* Calcium cation (C00076)

[Genes]
* PSEN1; presenilin 1 (GeneID 5663)
* PSEN2; presenilin 2 (GeneID 5664)
* RYR3; ryanodine receptor 3 (GeneID 6263)
* MCU; mitochondrial calcium uniporter (GeneID 90550)
* VDAC1; voltage dependent anion channel 1 (GeneID 7416)
* VDAC2; voltage dependent anion channel 2 (GeneID 7417)
* VDAC3; voltage dependent anion channel 3 (GeneID 7419)
* SLC25A4; solute carrier family 25 member 4 (GeneID 291)
* SLC25A5; solute carrier family 25 member 5 (GeneID 292)
* SLC25A6; solute carrier family 25 member 6 (GeneID 293)
* SLC25A31; solute carrier family 25 member 31 (GeneID 83447)
* CYCS; cytochrome c, somatic (GeneID 54205)
* APAF1; apoptotic peptidase activating factor 1 (GeneID 317)
* CASP9; caspase 9 (GeneID 842)
* CASP3; caspase 3 (GeneID 836)
* CASP7; caspase 7 (GeneID 840)

[Network maps]
* Alzheimer disease (nt06460)
* Pathways of neurodegeneration (nt06466)

[Pathways]
* Alzheimer disease (hsa05010)

[Diseases]
* Alzheimer disease (H00056)

[References]
* Lee SY et al. PS2 mutation increases neuronal cell vulnerability to neurotoxicants through activation of caspase-3 by enhancing of ryanodine receptor-mediated calcium release. FASEB J 20:151-3 (2006) doi:10.1096/fj.05-4017fje;1
* Honarnejad K and Herms J. Presenilins: role in calcium homeostasis. Int J Biochem Cell Biol 44:1983-6 (2012) doi:10.1016/j.biocel.2012.07.019
* Cowburn RF et al. Presenilin-mediated signal transduction. Physiol Behav 92:93-7 (2007) doi:10.1016/j.physbeh.2007.05.053
